Mechanism for the synergistic effects of BKM120 and olaparib on the death of MDA-MB-231 cells
BKM120 sensitizes BRCA-proficient triple negative breast cancer cells to olaparib through regulating FOXM1 and Exo1 expression. Yu Li, et al. Sci Rep. 2021;11:4774. PMC7910492, F8

Mechanism for the synergistic effects of BKM120 and olaparib on the death of MDA-MB-231 cells. BKM120 directly induces DNA damage through increasing cellular ROS. Meanwhile, BKM120 downregulates the expression of PARP1 and PARP2 to synergy the inhibition of olaparib in the repair of DNA single damage. Moreover, BKM120 inhibits the HR repair of DNA double damage to sensitize cells to olaparib through regulation the PI3K/Akt/NFĸB/c-Myc pathway and PI3K/Akt/ /FOXM1/Exo1 pathway.

Candidate Homo sapiens genes, from OCR of the figure and alias matching: PARP1, PARP2, SSB, FOXO1, EXO1, BRCA2, BRCA1, RAD51, RAD52
